4-hydroxychalcone
Rattus norvegicus, Comparative Toxicogenomics Database, MeSH C451019

4-hydroxychalcone binds to protein:
- Afp (PMID 23013281)
- Ar (PMID 14565775)

Interactions in context:
- CYP1A1 protein affects the chemical synthesis of 4-hydroxychalcone (PMID 15863696)
- CYP1A2 protein affects the chemical synthesis of 4-hydroxychalcone (PMID 15863696)
- CYP2C6 protein affects the chemical synthesis of 4-hydroxychalcone (PMID 15863696)
